Drug: Ethiodized oil (USP)
KEGG drug D04082
Also called: Ethiodol (TN); Lipiodol (TN)

## Efficacy
  Diagnostic aid (radiopaque medium)

## Products
  LIPIODOL (Guerbet LLC)

## Comment
  Product: D04082<US>

## Cross-references
  CAS: 8008-53-5
  PubChem: 47206037
